S-adenosyl-L-methionine:phosphatidyl-N-methylethanolamine N-methyltransferase
KEGG reaction R03424

[Equation]
S-Adenosyl-L-methionine + Phosphatidyl-N-methylethanolamine <=> S-Adenosyl-L-homocysteine + Phosphatidyl-N-dimethylethanolamine

[Compounds]
  S-Adenosyl-L-methionine (C00019, C15H22N6O5S)
  S-Adenosyl-L-homocysteine (C00021, C14H20N6O5S)
  Phosphatidyl-N-methylethanolamine (C01241, C8H14NO8PR2)
  Phosphatidyl-N-dimethylethanolamine (C04308, C9H16NO8PR2)

[Substrate-product pairs]
  S-Adenosyl-L-methionine / S-Adenosyl-L-homocysteine (RC00003)
  Phosphatidyl-N-methylethanolamine / Phosphatidyl-N-dimethylethanolamine (RC00181)

[Pathways]
  Glycerophospholipid metabolism (map00564)
  Metabolic pathways (map01100)
  Biosynthesis of secondary metabolites (map01110)

[Modules]
  Phosphatidylcholine (PC) biosynthesis, PE => PC (M00091)

[Enzymes]
  methylene-fatty-acyl-phospholipid synthase (EC 2.1.1.16)
  phosphatidyl-N-methylethanolamine N-methyltransferase (EC 2.1.1.71)

[Orthologs]
  phosphatidyl-N-methylethanolamine N-methyltransferase (PLMT, K00550): Arabidopsis PLMT
  phosphatidylethanolamine/phosphatidyl-N-methylethanolamine N-methyltransferase (PEMT, K00551): human PEMT; budding yeast OPI3
  phosphatidylethanolamine/phosphatidyl-N-methylethanolamine N-methyltransferase (pmtA, K00570)

[Comment]
  subsequently R01320

[Cross-references]
  RHEA: 32738
